Protein: Spag5 (sperm associated antigen 5)
Species: Mus musculus
Database: PhosphoSitePlus regulatory sites
Protein type: Cell cycle regulation
UniProt: Q7TME2

Modified sites with a known effect (3):
- T24 phosphorylation: KGKPAMStPLRELKL | process: cell cycle regulation | note: T24/66/447A mutant impairs meiosis progression | PMID 19806032
- S66 phosphorylation: KERCNNSsPVDFINT | process: cell cycle regulation | note: T24/66/447A mutant impairs meiosis progression | PMID 19806032
- S447 phosphorylation: SSTQTDSsPCGVTKT | process: cell cycle regulation | note: T24/66/447A mutant impairs meiosis progression | PMID 19806032
